chitinase (GH19, Class II) (EC 3.2.1.14): catalytic mechanism

Chitinase binds to chitin and randomly cleaves glycosidic linkages in chitin and chitodextrins in a non-processive mode, generating chitooligosaccharides and free ends on which exo-chitinases and exo-chitodextrinases can act. Chitin is a bio-polymer composed of 1,4-beta linked N-acetylglucosamine units, a major component of fungal cell walls and insect exoskeletons. Activity is greatly stimulated in the presence of EC 1.14.99.53, lytic chitin monoxygenase, which attacks the crystalline structure of chitin and makes the polymer more accessible to the chitinase. It is used by the seeds to retard fungal growth by interfering with the cell wall. The enzyme, collected from barely seeds, is a type b member of the class II group, which is a member of Glycoside Hydrolase Family 19.
Reference protein: 26 kDa endochitinase 2,  (P23951) of Hordeum vulgare (Barley)
Reaction: N-acetyl-beta-D-glucosaminyl-(1->4)-N-acetyl-beta-D-glucosamine (CHEBI:50670) + water (CHEBI:15377) => N-acetyl-D-glucosamine (CHEBI:506227) + N-acetyl-D-glucosamine (CHEBI:506227)

Catalytic residues:
- Glu90 (Glu67 in PDB 1cns chain A, CATH 1.10.530.10): electrostatic stabiliser, proton shuttle (general acid/base)
- Glu112 (Glu89 in PDB 1cns chain A, CATH 3.30.20.10): electrostatic stabiliser, proton shuttle (general acid/base)

Mechanism proposal 1 (rating 3 of 3): Initially, the catalytic site structure had been thought to resemble that of Hen Egg White Lysozyme, and adopt a similar mechanism in hydrolysing the 1,4 glycosidic link of chitin. However, more recent investigations have shown chitinase to operate by a different mechanism and is now known to be inverting. The reaction proceeds through a single displacement mechanism. The general acid, Glu67, protonates the beta-1,4-glycosidic oxygen atom, forming an oxocarbonium ion intermediate. A water molecule, activated by the general base Glu89 attacks the C1 atom of the intermediate state from the alpha side, hydrolytically cleaving the glycosyl bond with inversion of the anomeric position.
Step 1. 
References: (PMID:11999399); (PMID:12369923); (PMID:7739049); (PMID:19332152); (PMID:19665502); (PMID:12825688); (PMID:15299702)
